Selenocysteinyl-tRNA(Sec) biosynthesis in Desulfovibrio desulfuricans (strain ATCC 27774 / DSM 6949 / MB)

Class: Aminoacyl-tRNA biosynthesis

Sub-pathway: L-seryl-tRNA(Sec) from L-serine and tRNA(Sec)
Step 1 of 1: Serine--tRNA ligase, gene serS (Ddes_2307), UniProt B8J4S2, EC 6.1.1.11
  tRNA(Ser) + L-serine + ATP = L-seryl-tRNA(Ser) + AMP + diphosphate + H(+) [RHEA:12292]
  tRNA(Sec) + L-serine + ATP = L-seryl-tRNA(Sec) + AMP + diphosphate + H(+) [RHEA:42580]
  Location: Cytoplasm
  Evidence for the pathway: by sequence model

Sub-pathway: selenocysteinyl-tRNA(Sec) from L-seryl-tRNA(Sec) (bacterial route)
Step 1 of 1: L-seryl-tRNA(Sec) selenium transferase, gene selA (Ddes_1740), UniProt B8J1N0, EC 2.9.1.1
  L-seryl-tRNA(Sec) + selenophosphate + H(+) = L-selenocysteinyl-tRNA(Sec) + phosphate [RHEA:22728]
  Cofactors: pyridoxal 5'-phosphate
  Location: Cytoplasm
  Evidence for the pathway: by sequence model
